SULF1: pathway-derived functional interactions
Reactome functional interaction network. Organism: Homo sapiens.

- SULF1 is acted on by [expression control] EP300.